Polypeptide chain elongation in Corynebacterium glutamicum (strain ATCC 13032 / DSM 20300 / JCM 1318 / BCRC 11384 / CCUG 27702 / LMG 3730 / NBRC 12168 / NCIMB 10025 / NRRL B-2784 / 534)

Class: Protein biosynthesis

Member: Elongation factor P, gene efp (Cgl1619), UniProt Q45288
  Location: Cytoplasm
  Function: Involved in peptide bond synthesis. Stimulates efficient translation and peptide-bond synthesis on native or reconstituted 70S ribosomes in vitro. Probably functions indirectly by altering the affinity of the ribosome for aminoacyl-tRNA, thus increasing their reactivity as acceptors for peptidyl transferase (By similarity).
